Autophagy, Protein Aggregation and Hyperthermia: A Minireview
Autophagy, Protein Aggregation and Hyperthermia: A Minireview. Yue Zhang, et al. Int J Hyperthermia. ;27(5):409-414. PMC4083499, Figure 2

At least two pathways may be involved in sensing the presence of aggregates and directing them to the autophagosome. In the gray pathway, aggregates are sensed / bound by HSPB / BAG3 complexes and directed to the autophagosome. In the black pathway, aggregates are recognized by the ubiquitin E3 ligase parkin that sees aggregated proteins, polyubiquinates them and leads to the formation of the aggresome. Aggresomes are translocated to the autophagosome located at the microtubule organizing center (MTOC). The polyubiquitin chains on the aggresome are then recognized by p62 which interacts with LC3 and triggers autophagy. Responses to stresses such as hyperthermia may involve a combination of the two pathways.

Candidate Homo sapiens genes, from OCR of the figure and alias matching: PRKN, HSPB2, HSPB8, HSPB1, BAG3
